# 1,1-Dichloro-2-(dihydroxy-4'-chlorophenyl)-2-(4'-chlorophenyl)ethylene + Oxygen <=> 6-Oxo-2-hydroxy-7-(4'-chlorophenyl)-3,8,8-trichloroocta-2E,4E,7E-trienoate
KEGG reaction R05256

Equation
1,1-Dichloro-2-(dihydroxy-4'-chlorophenyl)-2-(4'-chlorophenyl)ethylene + Oxygen <=> 6-Oxo-2-hydroxy-7-(4'-chlorophenyl)-3,8,8-trichloroocta-2E,4E,7E-trienoate

Compounds
- Oxygen (C00007, O2)
- 1,1-Dichloro-2-(dihydroxy-4'-chlorophenyl)-2-(4'-chlorophenyl)ethylene (C06644, C14H8Cl4O2)
- 6-Oxo-2-hydroxy-7-(4'-chlorophenyl)-3,8,8-trichloroocta-2E,4E,7E-trienoate (C06645, C14H8Cl4O4)

Substrate-product pairs
- 1,1-Dichloro-2-(dihydroxy-4'-chlorophenyl)-2-(4'-chlorophenyl)ethylene / 6-Oxo-2-hydroxy-7-(4'-chlorophenyl)-3,8,8-trichloroocta-2E,4E,7E-trienoate (RC01310)

Pathways
- Dioxin degradation (map00621)
- Microbial metabolism in diverse environments (map01120)
- Degradation of aromatic compounds (map01220)

Enzymes
- (EC 1.13.11.-)

Orthologs
- biphenyl-2,3-diol 1,2-dioxygenase (bphC, K00462)

Comment
- 1,1-dichloro-2-(dihydroxy-4-chlorophenyl)-(4-chlorophenyl)ethylene 1,2-dioxygenase
